EC 1.1.1.72: glycerol dehydrogenase (NADP+) (BRENDA) (part 2 of 2)

Protein in Aspergillus oryzae: studied in [Ruijter 2004]
Natural substrates and products in Aspergillus oryzae: the enzyme is part of the biosynthetic pathway for glycerol [Ruijter 2004]
Specific activity in Aspergillus oryzae: 0.259 µmol/min/mg (during growth on wheat grains at water activity at the time of harvest 1.00) [Ruijter 2004]; 0.517 µmol/min/mg (during growth on wheat grains at water activity at the time of harvest 0.97) [Ruijter 2004]; 0.582 µmol/min/mg (during growth on wheat dough at water activity at the time of harvest 0.98) [Ruijter 2004]; 1.034 µmol/min/mg (during growth on wheat dough at water activity at the time of harvest 0.96) [Ruijter 2004]
Source tissue in Aspergillus oryzae: mycelium [Ruijter 2004]
Purification in Aspergillus oryzae: partial purification [Ruijter 2004]

Protein in Fusarium oxysporum: studied in [Castro 1991]
Natural substrates and products in Fusarium oxysporum: D-glyceraldehyde + NADPH + H+ <=> glycerol + NADP+ [Castro 1991]
Substrates and products in Fusarium oxysporum: dihydroxyacetone + NADPH <=> glycerol + NADP+ [Castro 1991]
Cofactors in Fusarium oxysporum: NADP+ [Castro 1991]; NADPH [Castro 1991]

Protein in Lactiplantibacillus plantarum ATCC 8014: studied in [Rivaldi 2013]
Natural substrates and products in Lactiplantibacillus plantarum ATCC 8014: glycerol + NADP+ <=> D-glyceraldehyde + NADPH + H+ [Rivaldi 2013]; glycerol dehydrogenase activity is detected in all Lactobacillus strains studied but only for the reduction of glyceraldehyde with NADPH. This enzyme shows a very low oxidative activity with glycerol and NADP+ and, most likely, under physiological conditions, the oxidative reaction does not occur [Rivaldi 2013]
Substrates and products in Lactiplantibacillus plantarum ATCC 8014: glycerol + NADP+ <=> D-glyceraldehyde + NADPH + H+ (the reverse reaction is energetically more favorable) [Rivaldi 2013]

Protein in Lactobacillus acidophilus ATCC 4356: studied in [Rivaldi 2013]
Natural substrates and products in Lactobacillus acidophilus ATCC 4356: glycerol + NADP+ <=> D-glyceraldehyde + NADPH + H+ [Rivaldi 2013]; glycerol dehydrogenase activity is detected in all Lactobacillus strains. This enzyme shows a very low oxidative activity with glycerol and NADP+ and, most likely, under physiological conditions, the oxidative reaction does not occur [Rivaldi 2013]
Substrates and products in Lactobacillus acidophilus ATCC 4356: glycerol + NADP+ <=> D-glyceraldehyde + NADPH + H+ (the reverse reaction is energetically more favorable) [Rivaldi 2013]

Protein in Lactobacillus delbrueckii UFV-H2B20: studied in [Rivaldi 2013]
Natural substrates and products in Lactobacillus delbrueckii UFV-H2B20: glycerol + NADP+ <=> D-glyceraldehyde + NADPH + H+ [Rivaldi 2013]; glycerol dehydrogenase activity is detected in all Lactobacillus strains studied. This enzyme shows a very low oxidative activity with glycerol and NADP+ and, most likely, under physiological conditions, the oxidative reaction does not occur [Rivaldi 2013]
Substrates and products in Lactobacillus delbrueckii UFV-H2B20: glycerol + NADP+ <=> D-glyceraldehyde + NADPH + H+ (the reverse reaction is energetically more favorable) [Rivaldi 2013]

Protein in Aspergillus ochraceus: studied in [Roy 2021]
Application in Aspergillus ochraceus: medicine (NADP(+)-dependent glycerol dehydrogenase homologous protein is a major allergen. Glycerol dehydrogenase shows IgE reactivity amongst the selected atopic patient cohort. All together, 10 cross-reactive IgE-binding proteins are detected) [Roy 2021]

References:
[Castro 1991] Castro, I.M.; Loureiro-Dias, M.C. Glycerol utilization in Fusarium oxysporum var. lini: regulation of transport and metabolism (1991), J. Gen. Microbiol., 137, 1497-1502.
[Ruijter 2004] Ruijter, G.J.G.; Visser, J.; Rinzema, A. Polyol accumulation by Aspergillus oryzae at low water activity in solid-state fermentation (2004), Microbiology, 150, 1095-1101.
[Rivaldi 2013] Rivaldi, J.; Sousa Silva, M.; Duarte, L.; Ferreira, A.; Cordeiro, C.; De Almeida Felipe, M.; De Ponces Freire, A.; De Mancilha, I. Metabolism of biodiesel-derived glycerol in probiotic Lactobacillus strains (2013), Appl. Microbiol. Biotechnol., 97, 1735-1743.
[Roy 2021] Roy, S.; Saha, B.; Gupta Bhattacharya, S. Identifying novel allergens from a common indoor mould Aspergillus ochraceus (2021), J. Proteomics, 238, 104156 .